Organism: Chloroherpeton thalassium (strain ATCC 35110 / GB-78)

Sub-pathway: pyridoxine 5'-phosphate from D-erythrose 4-phosphate
Step 5 of 5: Pyridoxine 5'-phosphate synthase, gene pdxJ (Ctha_1842), UniProt B3QTV1, EC 2.6.99.2
  3-amino-2-oxopropyl phosphate + 1-deoxy-D-xylulose 5-phosphate = pyridoxine 5'-phosphate + phosphate + 2 H2O + H(+) [RHEA:15265]
  Location: Cytoplasm
  Function: Catalyzes the complicated ring closure reaction between the two acyclic compounds 1-deoxy-D-xylulose-5-phosphate (DXP) and 3-amino-2-oxopropyl phosphate (1-amino-acetone-3-phosphate or AAP) to form pyridoxine 5'-phosphate (PNP) and inorganic phosphate.
  Evidence for the pathway: by sequence model

Pathway: pyridoxine 5'-phosphate biosynthesis (cofactor biosynthesis) in Chloroherpeton thalassium (strain ATCC 35110 / GB-78).
